An enzyme

The enzyme described above: Transferred to 1.14.20.7
EC 1.14.11.34
Class: Oxidoreductases > Acting on paired donors, with incorporation or reduction of molecular oxygen > With 2-oxoglutarate as one donor, and incorporation of one atom of oxygen into each donor

[Comment]
- Transferred entry: 2-oxoglutarate/L-arginine monooxygenase/decarboxylase (succinate-forming). Now EC 1.14.20.7, 2-oxoglutarate/L-arginine monooxygenase/decarboxylase (succinate-forming)

[History]
- EC 1.14.11.34 created 2011, deleted 2018
